Left side:
- (2S)-sakuranetin [sakuranetin]: CHEBI:28927; formula C16H14O5, charge 0; SMILES COc1cc(O)c2c(c1)O[C@H](c1ccc(O)cc1)CC2=O
- S-adenosyl-L-methionine [S-adenosyl-L-methionine zwitterion]: CHEBI:59789; formula C15H23N6O5S, charge 1; SMILES C[S+](CC[C@H]([NH3+])C(=O)[O-])C[C@H]1O[C@@H](n2cnc3c(N)ncnc32)[C@H](O)[C@@H]1O
Right side:
- (2S)-naringenin 4',7-dimethyl ether [(2S)-5-hydroxy-4',7-dimethoxyflavanone]: CHEBI:192816; formula C17H16O5, charge 0; SMILES COc1ccc([C@@H]2CC(=O)c3c(O)cc(OC)cc3O2)cc1
- S-adenosyl-L-homocysteine [S-adenosyl-L-homocysteine zwitterion]: CHEBI:57856; formula C14H20N6O5S, charge 0; SMILES Nc1ncnc2c1ncn2[C@@H]1O[C@H](CSCC[C@H]([NH3+])C(=O)[O-])[C@@H](O)[C@H]1O
- H(+) [hydron]: CHEBI:15378; formula H, charge 1; SMILES [H+]
Reaction SMILES (left to right): COC1=CC(O)=C2C(=O)C[C@@H](C3=CC=C(O)C=C3)OC2=C1.C[S+](CC[C@H]([NH3+])C(=O)[O-])C[C@H]1O[C@@H](N2C=NC3=C2N=CN=C3N)[C@H](O)[C@@H]1O>>COC1=CC=C([C@@H]2CC(=O)C3=C(O)C=C(OC)C=C3O2)C=C1.NC1=NC=NC2=C1N=CN2[C@@H]1O[C@H](CSCC[C@H]([NH3+])C(=O)[O-])[C@@H](O)[C@H]1O.[H+]
Status: approved, chemically balanced.

Enzymes curated in Swiss-Prot (1 proteins, 1 organisms):
- Ocimum basilicum (Sweet basil): FOMT5, Flavonoid 4'-O-methyltransferase 5 (K0ICR0; physiological direction left-to-right; experimental; PMID:22923679)

Literature: PMID:22923679

These participants make up RHEA:73255: (2S)-sakuranetin + S-adenosyl-L-methionine = (2S)-naringenin 4',7-dimethyl ether + S-adenosyl-L-homocysteine + H(+)
